3,5-Dichlorocatechol
KEGG compound C02933

## Properties
- Formula: C6H4Cl2O2
- Exact mass: 177.9588
- Mol weight: 179.00

## Reactions
- 2,4-Dichlorophenol + Oxygen + NADPH + H+ <=> 3,5-Dichlorocatechol + NADP+ + H2O (R03997, EC 1.14.13.20)
- 3,5-Dichlorocatechol + Oxygen <=> 2,4-Dichloro-cis,cis-muconate (R05407, EC 1.13.11.-)

## Pathways
- Chlorocyclohexane and chlorobenzene degradation (map00361)
- Microbial metabolism in diverse environments (map01120)
- Degradation of aromatic compounds (map01220)

## Cross-references
- CAS: 13673-92-2
- PubChem: 5854
- ChEBI: 15788
- PDB-CCD: 35C[PDBj]
- J-GLOBAL: J81.665E
